EC 2.8.2.B6: [heparan sulfate]-iuronate 2-sulfotransferase (BRENDA)

Protein in Homo sapiens: HS2ST1 (Q7LGA3) [Teixeira 2020, Zhao 2020]
Natural substrates and products in Homo sapiens: 3'-phosphoadenylyl sulfate + [heparan sulfate]-iduronate -> adenosine 3',5'-bisphosphate + [heparan sulfate]-iduronate 2-sulfate (sulfotransferase HS2ST1 performs 2-O sulfation of iduronic acid in heparan sulfate) [Teixeira 2020]; 3'-phosphoadenylyl sulfate + [heparan sulfate]-iduronate -> adenosine 3',5'-bisphosphate + [heparan sulfate]-iduronate 2-sulfate [Zhao 2020]
Substrates and products in Homo sapiens: 3'-phosphoadenylyl sulfate + [heparan sulfate]-iduronate -> adenosine 3',5'-bisphosphate + [heparan sulfate]-iduronate 2-sulfate (sulfotransferase HS2ST1 performs 2-O sulfation of iduronic acid in heparan sulfate) [Zhao 2020]
Function in Homo sapiens: malfunction (HS2ST1 expression is dysregulated in several tumor entities, suggesting a role in tumor progression. Influence of HS2ST1 overexpression on the CSC phenotype in breast cancer cell lines representative of the triple-negative (MDA-MB-231) and hormone-receptor positive subtype (MCF-7). The CD44+/CD24-/low phenotype is significantly reduced in MDA-MB-231 cells after overexpression of the enzyme, remaining unaltered in MCF-7 cells. Colony and spheroid formation are increased after HS2ST1 overexpression in MCF-7 cells. MDA-MB-231 cells overexpressing HS2ST1 form more colonies and can not generate spheres. The phenotypic changes are associated with complex changes in the expression of the stemness-associated notch and Wnt-signaling pathways constituents, syndecans, heparanase and Sulf1. Heparan sulfotransferase subtype-specific impact of HS modifications on the CSC phenotype of triple-negative and hormone receptor positive breast cancer model cell lines. In MDA-MB-231 cells, ALDH1 activity increased from 2.88% in the control transfected cells to 9.99% after overexpression of HS2ST1 overexpressing cells. HS2ST1 overexpression in MCF-7 cells decreases the activity of ALDH from 4.42% in the control transfected cells to 0.91% after its overexpression) [Teixeira 2020]; metabolism (high sulfation degree of heparan mediates functional interactions with positively charged amino acids in proteins. 2-O sulfation of iduronic acid and 3-O sulfation of glucosamine in heparan sulfate (HS) are mediated by the sulfotransferases HS2ST and HS3ST, respectively, which are dysregulated in several cancers. Both sulfotransferases regulate breast cancer cell viability and invasion. The syndecan family of HSPGs and the Notch pathway are part of the regulatory circuit of HS sulfotransferases. The expression levels of several genes are altered by overexpression of HS2ST1, breast cancer cell transcriptome analysis, overview) [Teixeira 2020]; physiological function (the sulfotransferase HS2ST1 regulates breast cancer cell viability and invasion. It catalyzes the 2-O sulfation of iduronic acid in heparan sulfate. The 2-O sulfated iduronic acid (IdoA2S) is a widely common heparan sulfate (HS) motif and mediates the binding and signaling of several growth factors) [Teixeira 2020]; evolution (there are several isoforms in every gene family except that HS2ST gene family has only one isoform) [Zhao 2020]; metabolism (heparan sulfate (HS) is a type of glycosaminoglycan consisting of variably sulfated glucuronic acid or iduronic acid-N-acetylglucosamine repeating disaccharide units, and it can bind plenty of growth factors such as FGF2 and its receptor FGFR1, thereby regulating cancer cell signaling. Divergent fine structures of HS are generated by sulfation catalyzed by HS N-deacetylase/N-, 2-O-, 6-O-, 3-O-sulfotransferases (correspondingly abbreviated as NDST, HS2ST, HS6ST, HS3ST), epimerization catalyzed by HS C5-epimerase at the Golgi lumen and further desulfation catalyzed by HS 6-O-endosulfatase at the cell surface. There are several isoforms in every gene family except that HS2ST gene family has only one isoform) [Zhao 2020]
Expression in Homo sapiens: down-regulated (HS 2-O sulfotransferase 1 (HS2ST1) is downregulated at both mRNA and protein levels during granulocytic differentiation of SKM-1 leukemia cells and also HS (glucosamine) 3-O sulfotransferase 3A (HS3ST3A) in epithelial-mesenchymal transition (EMT) of A-549 lung cancer cells, meanwhile, cell-surface HS recognized by anti-HS antibody is also changed in both cancer cell lines. HS3ST3A (EC 2.8.2.30) is negatively correlated with the in vitro cell metastasis capability of A549 cells confirmed by RNA interference technology, wound-healing assay and in vitro Matrigel invasion assay) [Zhao 2020]
Localisation in Homo sapiens: Golgi apparatus [Zhao 2020]
Source tissue in Homo sapiens: breast cancer cell [Teixeira 2020]; cancer stem cell (CSC) [Teixeira 2020]; MCF-7 cell [Teixeira 2020]; MDA-MB-231 cell [Teixeira 2020]; A-549 cell [Zhao 2020]; epithelial cell [Zhao 2020]; granulocyte [Zhao 2020]; lung cancer cell [Zhao 2020]; changes in heparan sulfate sulfotransferases and cell-surface heparan sulfate occur during SKM-1 cells granulocytic differentiation and A-549 cells epithelial-mesenchymal transition. Results of RT-PCR show that ndst1, ndst2, hs2st1, hs6st1, hs6st3, hs3st3a, hs3st3b and hs3st5 mRNA are expressed during A549 cells EMT. And the other members in different sites-modifying gene families including ndst3, ndst4, hs6st2, hs3st1, hs3st2 and hs3st4 mRNA are not detected with at least two different pairs of primers and in three different PCR conditions [Zhao 2020]; non-small cell lung cancer cell [Zhao 2020]; SKM-1 cell [Zhao 2020]
Cloning in Homo sapiens: gene HS2ST1, quantitative real-time PCR enzyme expression analysis, recombinant overexpression in MDA-MB-231 and MCF-7 cells, transcriptome analysis, overview. The expression levels of several genes are altered by overexpression of HS2ST1 [Teixeira 2020]; gene HS2ST1, quantitative RT-PCR enzyme expression analysis [Zhao 2020]
Application in Homo sapiens: diagnostics (specific HS sulfotransferases may serve as molecular markers and targets for cancer treatment) [Zhao 2020]; medicine (specific HS sulfotransferases may serve as molecular markers and targets for cancer treatment) [Zhao 2020]
Names used in Homo sapiens: HS2ST1 [Teixeira 2020, Zhao 2020]; heparan sulfate sulfotransferase [Zhao 2020]; HS 2-O sulfotransferase 1 [Zhao 2020]

References:
[Teixeira 2020] Teixeira, F.; Vijaya Kumar, A.; Kumar Katakam, S.; Cocola, C.; Pelucchi, P.; Graf, M.; Kiesel, L.; Reinbold, R.; Pavao, M.; Greve, B.; Goette, M. The heparan sulfate sulfotransferases HS2ST1 and HS3ST2 are novel regulators of breast Cancer stem-cell Properties (2020), Front. Cell Dev. Biol., 8, 559554 .
[Zhao 2020] Zhao, S.; Wang, Z. Changes in heparan sulfate sulfotransferases and cell-surface heparan sulfate during SKM-1 cells granulocytic differentiation and A549 cells epithelial-mesenchymal transition (2020), Glycoconj. J., 37, 151-164 .